iIS312: genome-scale metabolic model of Trypanosoma cruzi Dm28c
A model in the BiGG Models knowledgebase.

The model has 519 reactions, 606 metabolites and 312 genes. Metabolites by compartment: cytosol 265, mitochondria 150, peroxisome/glyoxysome 82, extracellular space 46, nucleus 33, endoplasmic reticulum 30.

Subsystems (reactions, genes):
- *Purine Metabolism: 53, 45
- Extracellular exchange: 45, 0
- *Transport, Extracellular: 34, 0
- Glycolysis/Gluconeogenesis: 29, 30
- *Fatty Acid Biosynthesis: 24, 10
- *Glycerophospholipid metabolism: 23, 20
- Pentose Phosphate Pathway: 20, 15
- Transport, Mitochondrial: 20, 0
- Transport, Extracellular: 18, 1
- *Transport, Mitochondrial: 15, 0
- *Fatty Acid Degradation: 15, 10
- *Pyrimidine Metabolism: 15, 10
- Transport, Glycosomal: 14, 0
- *Transport, Nuclear: 14, 0
- *Transport, Peroxisomal: 12, 0
- Citric Acid Cycle: 10, 12
- *Other: 10, 5
- Pyruvate Metabolism: 9, 9
- *Glutamate Metabolism: 9, 8
- *Inositol Phosphate metabolism: 9, 18
- Oxidative Phosphorylation: 8, 20
- *Steroid Biosynthesis: 8, 8
- *Valine, leucine, and isoleucine degradation: 7, 8
- *Alanine and Aspartate Metabolism: 6, 8
- *Cysteine Metabolism: 6, 4
- *Glycine, serine and threonine metabolism: 6, 6
- *Transport, Endoplasmic Reticular: 6, 0
- *Aminosugars metabolism: 5, 5
- *Fructose and mannose metabolism: 5, 6
- *Sphingolipid Metabolism: 5, 10
- Glutamate metabolism: 4, 2
- Proline Metabolism: 4, 2
- Other: 4, 7
- *Arginine and Proline Metabolism: 4, 4
- *Methionine Metabolism: 4, 6
- *Galactose metabolism: 4, 5
- *Glutathione Metabolism: 4, 3
- *Valine, leucine, and isoleucine biosynthesis: 3, 3
- Alanine and Aspartate Metabolism: 2, 2
- *Citrate Cycle (TCA): 2, 2
- *Nicotinate and Nicotinamide Metabolism: 2, 2
- *Phenylalanine, Tyrosine, Tryptophan biosynthesis: 2, 3
- *Urea Cycle: 2, 2
- Glycine, Serine, and Threonine Metabolism: 2, 2
- *Fatty Acid Synthesis: 2, 3
- *Glycerolipid Metabolism: 2, 2
- *Pyruvate metabolism: 2, 1
- *Caprolactam Degradation: 1, 1
- *Nitrogen metabolism: 1, 1
- *Oxidative phosphorylation: 1, 3
- *Pentose and Glucuronate Interconversions: 1, 1
- *Pentose Phosphate Pathway: 1, 1
- *Tyrosine Metabolism: 1, 2
- Biomass and maintenance functions: 1, 0
- *Histidine Metabolism: 1, 1
- *Lysine Biosynthesis: 1, 2
- *Streptomycin Biosynthesis: 1, 1

Biomass reaction BIOMASS_t_cruzi: 1.241 3-Phospho-D-glycerate + 2.097 Acetyl-CoA + 1.236 2-Oxoglutarate + 0.4281 L-Alanine + 0.2557 L-Arginine + 0.0932 L-Asparagine + 0.1728 L-Aspartate + 35.115 ATP C10H12N5O13P3 + 0.0672 L-Cysteine + 0.397 D-Erythrose 4-phosphate + 0.0565 Ergosterol + 0.428 Glyceraldehyde 3-phosphate + 0.712 Beta D glucose 6 phosphate C6H11O9P + 0.1458 L-Glutamine + 0.2134 L-Glutamate + 0.2297 Glycine + 0.1023 GMP + 33.475 H2O + 0.096 L-Histidine + 0.106 L-Isoleucine + 0.3271 L-Leucine + 0.1184 L-Lysine + 0.0804 L-Methionine + 3.015 Nicotinamide adenine dinucleotide + 14.405 Nicotinamide adenine dinucleotide phosphate - reduced + 8.066 Ammonium + 1.785 Oxaloacetate + 0.642 Phosphoenolpyruvate + 0.1049 L-Phenylalanine + 0.2059 L-Proline + 2.994 Pyruvate + 0.445 Alpha-D-Ribose 5-phosphate + 0.3193 L-Serine + 0.2134 L-Threonine + 0.0593 UMP + 0.255 L-Valine => 35.115 ADP C10H12N5O10P2 + 2.852 CO2 + 2.097 Coenzyme A + 33.475 H+ + 3.015 Nicotinamide adenine dinucleotide - reduced + 14.405 Nicotinamide adenine dinucleotide phosphate + 33.475 Phosphate